Cobalamin transport, into enterocytes (Mouse)
Organism: Mus musculus
Type: Gene Ontology causal activity model
Sourced from: R-HSA-3132759
Gene products: Abcd4, Amn1, Cblif, Ctrb1, Cubn, Lmbrd1, Prss1, Prss3, Tcn2

Activities:
1. molecular carrier activity, enabled by Tcn2 [PMID 21655200]
   has part: cobalamin binding [PMID 21655200]
   input: R-cob(III)alamin [PMID 21655200]
   occurs in: extracellular region (part of esophagus lumen) [PMID 21655200]
   part of: cobalamin transport [PMID 21655200]
   provides input for step 4 (Ctrb1 serine-type peptidase activity); step 3 (Prss1 serine-type peptidase activity); step 2 (Prss3 serine-type peptidase activity)
2. serine-type peptidase activity, enabled by Prss3 [PMID 23437119]
   occurs in: extracellular region (part of stomach; part of ileum)
   provides input for step 5 (Cblif molecular carrier activity)
3. serine-type peptidase activity, enabled by Prss1 [PMID 31751559]
   occurs in: extracellular region (part of stomach; part of ileum)
   provides input for step 5 (Cblif molecular carrier activity)
4. serine-type peptidase activity, enabled by Ctrb1 [PMID 4461036]
   occurs in: extracellular region (part of stomach; part of ileum)
   provides input for step 5 (Cblif molecular carrier activity)
5. molecular carrier activity, enabled by Cblif [PMID 14321840]
   has part: cobalamin binding [PMID 14321840]
   input: R-cob(III)alamin [PMID 14321840]
   occurs in: extracellular region (part of stomach; part of ileum) [PMID 14321840]
   part of: cobalamin transport [PMID 24911144]
   directly positively regulates (+) step 7 (Amn1 cargo receptor activity); step 6 (Cubn cargo receptor activity)
6. cargo receptor activity, enabled by Cubn [PMID 14576052]
   occurs in: microvillus membrane (part of enterocyte (part of ileum)) [PMID 14321840]
   part of: cobalamin transport [PMID 14576052]
   provides input for step 8 (peptidase activity)
7. cargo receptor activity, enabled by Amn1 [PMID 14576052]
   occurs in: microvillus membrane (part of enterocyte (part of ileum)) [GO_REF:0000119, PMID 14321840]
   part of: cobalamin transport [PMID 14576052]
   provides input for step 8 (peptidase activity)
8. peptidase activity
   occurs in: lysosomal lumen (part of lysosome (part of enterocyte (part of ileum)))
   provides input for step 10 (Abcd4 ABC-type vitamin B12 transporter activity)
9. vitamin transmembrane transporter activity, enabled by Lmbrd1 [PMID 27456980]
   ends in: lysosome (part of enterocyte (part of ileum)) [PMID 27456980]
   primary input: Abcd4 [PMID 27456980]
   starts from: endoplasmic reticulum [PMID 27456980]
   is causally upstream of, positive effect (+) step 10 (Abcd4 ABC-type vitamin B12 transporter activity)
10. ABC-type vitamin B12 transporter activity, enabled by Abcd4 [PMID 33845046]
   ends in: cytosol (part of enterocyte (part of ileum)) [PMID 33845046]
   part of: cobalamin transport [PMID 33845046]
   starts from: lysosomal lumen (part of lysosome (part of enterocyte (part of ileum))) [PMID 33845046]